2-trans-6-trans-tridecadienoyl-CoA (cpd34158) in ModelSEED biochemistry

formula C34H52N7O17P3S, charge -4, mass 955.803; SMILES CCCCCC/C=C/CC/C=C/C(=O)SCCNC(=O)CCNC(=O)[C@H](O)C(C)(C)COP(=O)([O-])OP(=O)([O-])OC[C@H]1O[C@@H](n2cnc3c(N)ncnc32)[C@H](O)[C@@H]1OP(=O)([O-])[O-]; InChIKey OOSDLBAXVXKFIB-BJBRNGJVSA-J

Synonyms: 2E, 6E-tridecadienoyl-CoA

MetaCyc CPD-15675

Formed in:
- O2 + 6-trans-tridecenoyl-CoA => H2O2 + 2-trans-6-trans-tridecadienoyl-CoA (rxn45137)
- (3R)-hydroxy, 6-trans-tridecenoyl-CoA <=> H2O + 2-trans-6-trans-tridecadienoyl-CoA (rxn47271)